Reaction: an oxidized hemoprotein (MNXM20149) [side 1] = an oxidized hemoprotein (MNXM20149) [side 2]
Mass and charge balanced. Transport between compartments.

The same reaction in each source database:
- ModelSEED: Oxidized-hemoproteins [inside] = Oxidized-hemoproteins [outside]

Names: TR_met1027_c_r

Source identifiers: ModelSEED rxn32439
MetaNetX MNXR180162
